# Caspase-3 (CASP3, UniProt P42574)

Organism: Homo sapiens

## Reactions catalysed
CAD protein => CAD-Topo II-HMG 1-HMG 2-H1

## Reactions it takes part in
THBS1+CD36+FYN complex + Mitogen-activated protein kinase 14 => Caspase-3 + MAPK14+phosphate complex
Mitogen-activated protein kinase 14 + Caspase-3 => MAPK14+phosphate complex
Caspase-3 => Caspase-9

## Regulation
[Caspase-3:Caspase-7:Granzyme B] activates (+) [ICAD:CAD protein]
Caspase-3 activates (+) [ICAD:CAD protein]
Caspase-3 activates (+) CAD protein
Granzyme B activates (+) Caspase-3
Caspase-9 activates (+) Caspase-3
Caspase-10 activates (+) Caspase-3
Caspase-8 activates (+) Caspase-3
Caspase-1 activates (+) Caspase-3
Caspase-3 activates (+) D4-GDI, RHO
Caspase-3 activates (+) Poly [ADP-ribose] polymerase 1
Caspase-3 activates (+) Caspase-6
Caspase-3 activates (+) D4-GDI
Caspase-3 activates (+) ICAD, CAD Complex
Caspase-3 activates (+) Spectrin alpha chain, non-erythrocytic 1
Caspase-3 activates (+) DNA-dependent protein kinase catalytic subunit
Caspase-3 activates (+) Retinoblastoma-associated protein
Caspase-3 activates (+) PAK1, PAK2 complex
Proto-oncogene tyrosine-protein kinase Src SRC inhibits (-) Caspase-3